L-leucine biosynthesis in Pseudoalteromonas atlantica (strain T6c / ATCC BAA-1087)

Class: Amino-acid biosynthesis

Sub-pathway: L-leucine from 3-methyl-2-oxobutanoate
Step 1 of 4: 2-isopropylmalate synthase, gene leuA (Patl_3268), UniProt Q15QR4, EC 2.3.3.13
  3-methyl-2-oxobutanoate + acetyl-CoA + H2O = (2S)-2-isopropylmalate + CoA + H(+) [RHEA:21524]
  Cofactors: Mn(2+)
  Location: Cytoplasm
  Function: Catalyzes the condensation of the acetyl group of acetyl-CoA with 3-methyl-2-oxobutanoate (2-ketoisovalerate) to form 3-carboxy-3-hydroxy-4-methylpentanoate (2-isopropylmalate).
  Evidence for the pathway: by sequence model
Step 2 of 4: 3-isopropylmalate dehydratase large subunit, gene leuC (Patl_3270), UniProt Q15QR2, EC 4.2.1.33
  (2R,3S)-3-isopropylmalate = (2S)-2-isopropylmalate [RHEA:32287]
  Cofactors: [4Fe-4S] cluster
  Function: Catalyzes the isomerization between 2-isopropylmalate and 3-isopropylmalate, via the formation of 2-isopropylmaleate.
  Evidence for the pathway: by sequence model
